Complex: BCHE-HPR complex
Species: Homo sapiens
Database: CORUM
Description: Butyrylcholinesterase (BChE), an enzyme existing mainly as a glycosylated soluble tetramer, plays an important role in the metabolism of many drugs. BChE interacts with a number of proteins in the human serum.
Functions: cholinesterase activity
Drugs: Tacrine was withdrawn from the market in 2013 due to its hepatotoxicity (PMID: 31311169).
Cell line: human blood serum
Purification: affinity chromatography technology; mass spectrometry studies of complexes
Reference: PMID 34639003

Subunits (2):
- BCHE (butyrylcholinesterase): Cholinesterase
- HPR (haptoglobin-related protein): Haptoglobin-related protein
